Curated chemical-gene interactions, Comparative Toxicogenomics Database
Organism: Mus musculus

Effects on cell and tissue processes:
- [perfluorooctanoic acid results in increased positive regulation of cellular catabolic process] which results in increased hydrolysis of the compound, in Liver (PMID 30685356)
- PPARA gene mutant form inhibits the reaction [[perfluorooctanoic acid results in increased positive regulation of cellular catabolic process] which results in increased hydrolysis of the compound], in Liver (PMID 30685356)

Compound: 4-nitrophenyl valerate (MeSH C515746)
